Network: Regulation of type I interferon to Jak-STAT signaling pathway, USP18
KEGG network element N01560, Homo sapiens
Type: Reference

Definition:
USP18 -| (IFNAR2,STAT2)

Steps:
1. USP18 inhibits (IFNAR2,STAT2).

Genes:
  USP18; ubiquitin specific peptidase 18 (GeneID 11274)
  IFNAR2; interferon alpha and beta receptor subunit 2 (GeneID 3455)
  STAT2; signal transducer and activator of transcription 2 (GeneID 6773)

Network maps:
  JAK-STAT signaling (nt06518)

References:
  Kang JA and Jeon YJ. Emerging Roles of USP18: From Biology to Pathophysiology. Int J Mol Sci 21:E6825 (2020) PMID:32957626
